Reaction: O2 + Reduced acceptor + Taxa-4(5),11(12)-diene <-> H2O + Acceptor + Taxa-4(20),11(12)-dien-5alpha-ol (SABIO-RK)

Taxus cuspidata: taxadiene 5alpha-hydroxylase (EC 1.14.14.176), T5aOH (Q6WG30), Q5J0E4. Source: Heterologous expression and characterization of plant Taxadiene-5α-Hydroxylase (CYP725A4) in Escherichia coli (PMID 28109855).
  Taxa-4(5),11(12)-diene + Reduced acceptor + O2 => Taxa-4(20),11(12)-dien-5alpha-ol + H2O + Acceptor; rate law Michaelis-Menten; recombinant; 32 °C; Km(Taxa-4(5),11(12)-diene) 0.000123 ± 5.2e-05 M, concentration(unknown compound) 2e-07 M, Kd(Taxa-4(5),11(12)-diene) 2.1e-06 ± 4e-07 M, concentration(Taxa-4(5),11(12)-diene) 2e-05 to 0.0002 M, Vmax 0.0005 ± 0.0001333 mol s^-1 mol^-1